PCDHB6: pathway-derived functional interactions
Reactome functional interaction network. Organism: Homo sapiens.

PCDHB6 is acted on by [catalysis, same complex, shared input] CTNNB1.
PCDHB6 is functionally linked, without direction, to [same complex, shared input] ACTA1, ACTA2, ACTB, ACTBL2, ACTC1, ACTG1, ACTG2, CTNNA2.
PCDHB6 is functionally linked, without direction, to [same complex] CTNNA1, CTNNA3, CTNNAL1.
PCDHB6 is functionally linked, without direction, to [shared input] CDH1, CDH10, CDH11, CDH12, CDH13, CDH15, CDH16, CDH17, CDH18, CDH19, CDH20, CDH22, CDH23, CDH24, CDH3, CDH4, CDH5, CDH6, CDH7, CDH8, CDH9, CDHR1, CDHR2, CELSR1, CELSR2, CELSR3, DCHS1, FAT1, FAT2, PCDH1, PCDH10, PCDH11X, PCDH11Y, PCDH12, PCDH15, PCDH20, PCDH7, PCDH8, PCDH9, PCDHA1, PCDHA10, PCDHA11, PCDHA12, PCDHA13, PCDHA2, PCDHA3, PCDHA4, PCDHA5, PCDHA6, PCDHA7, PCDHA8, PCDHA9, PCDHAC1, PCDHAC2, PCDHB1, PCDHB10, PCDHB11, PCDHB12, PCDHB13, PCDHB14, PCDHB15, PCDHB16, PCDHB2, PCDHB3, PCDHB4, PCDHB5, PCDHB7, PCDHB8, PCDHGA1, PCDHGA10, PCDHGA11, PCDHGA12, PCDHGA2, PCDHGA3, PCDHGA5, PCDHGA6, PCDHGA7, PCDHGA8, PCDHGB1, PCDHGB2, PCDHGB4, PCDHGB6, PCDHGB7, PCDHGC3, PCDHGC4, PCDHGC5.